Identification of HIF-1A/VEGFA signaling pathway and transcription factors in Kashin-Beck disease by integrated bioinformatics analysis
Identification of HIF-1α/VEGFA signaling pathway and transcription factors in Kashin-Beck disease by integrated bioinformatics analysis. Bin Xiao, et al. Exp Ther Med. 2021 Oct;22(4):1115. PMC8383754, F5

Regulatory networks of transcription factors and genes associated with HIF-1α, VEGFA and the HIF-1 signaling pathway. Circles represent genes or target genes, and green ‘V’ shapes represent transcription factors. HIF-1α, hypoxia-inducible factor/1α; VEGFA, vascular endothelial growth factor A.

Candidate Homo sapiens genes, from OCR of the figure and alias matching: MAFA, JUND, MAFK, JUNB, GAPDH, PRKCB, NOS2, NOS3, MTOR, RELA, MAPK3, FOS, TIMP1, NFE2L2, VEGFA, JUN, BCL2, IL6, MAFG, HMOX1, IFNG, PIK3R1, NFE2, DBP
